A Review of Sleep and Its Disorders in Patients with Parkinson's Disease in Relation to Various Brain Structures
A Review of Sleep and Its Disorders in Patients with Parkinson's Disease in Relation to Various Brain Structures. Isobel T. French, et al. Front Aging Neurosci. 2016;8:114. PMC4876118, F2

The ARAS: VLPO, ventrolateral pre-optic nucleus; PeF, perifornical area; ORX, orexin; TMN, tuberomamillary nucleus; SN, substantia nigra; VTA, ventral tegmental area; DRN, dorsal raphe nuclei; SE, serotonin; LDT, laterodorsal tegmental nucleus; vlPAG, ventrolateral periaqueductal gray; PPN, pedunculopontine nucleus; LC, locus coeruleus; NE, norepinephrine. Green lines depict the first pathway, and pink lines depict the second pathway. (Adapted and published under the Creative Commons Attribution-Share Alike 3.0 Unported license).
